Enzyme class EC 1.17.2.-: Oxidoreductases > Acting on CH or CH2 groups > With a cytochrome as acceptor

Members:

- EC 1.17.2.1: nicotinate dehydrogenase (cytochrome). 2 Fe(III)-[cytochrome] + nicotinate + H2O = 2 Fe(II)-[cytochrome] + 6-hydroxynicotinate + 2 H(+)
- EC 1.17.2.2: lupanine 17-hydroxylase (cytochrome c). lupanine + 2 Fe(III)-[cytochrome c] + H2O = 17-hydroxylupanine + 2 Fe(II)-[cytochrome c] + 2 H(+)
- EC 1.17.2.3: formate dehydrogenase (cytochrome c-553). 2 Fe(III)-[cytochrome c553] + formate = 2 Fe(II)-[cytochrome c553] + CO2 + H(+)
